RHEA:64580: (2Z,6Z)-farnesyl diphosphate + isopentenyl diphosphate = nerylneryl diphosphate + diphosphate

Left side:
- (2Z,6Z)-farnesyl diphosphate [2-cis,6-cis-farnesyl diphosphate(3−)]: CHEBI:60374; formula C15H25O7P2, charge -3; SMILES CC(C)=CCC/C(C)=C\CC/C(C)=C\COP(=O)([O-])OP(=O)([O-])[O-]
- isopentenyl diphosphate [isopentenyl diphosphate(3−)]: CHEBI:128769; formula C5H9O7P2, charge -3; SMILES C=C(C)CCOP(=O)([O-])OP(=O)([O-])[O-]
Right side:
- nerylneryl diphosphate [nerylneryl diphosphate(3−)]: CHEBI:139032; formula C20H33O7P2, charge -3; SMILES CC(C)=CCC/C(C)=C\CC/C(C)=C\CC/C(C)=C\COP(=O)([O-])OP(=O)([O-])[O-]
- diphosphate [diphosphate(3−)]: CHEBI:33019; formula HO7P2, charge -3; SMILES O=P([O-])([O-])OP(=O)([O-])O
Reaction SMILES (left to right): CC(C)=CCC/C(C)=C\CC/C(C)=C\COP(=O)([O-])OP(=O)([O-])[O-].C=C(C)CCOP(=O)([O-])OP(=O)([O-])[O-]>>CC(C)=CCC/C(C)=C\CC/C(C)=C\CC/C(C)=C\COP(=O)([O-])OP(=O)([O-])[O-].O=P([O-])([O-])OP(=O)([O-])O
Status: approved, chemically balanced.
Comment: RHEA:64580 part of RHEA:55520

Enzymes curated in Swiss-Prot (1 proteins, 1 organisms):
- Solanum lycopersicum (Tomato) (Lycopersicon esculentum): CPT2, Nerylneryl diphosphate synthase CPT2, chloroplastic (K7WQ45; physiological direction left-to-right; experimental; PMID:25786135)

Literature: PMID:23134568, PMID:25786135
